Curated chemical-gene interactions, Comparative Toxicogenomics Database
Organism: Homo sapiens

The compound binds to protein:
- PPARG (PMID 25314719)

Interactions in context:
- the compound inhibits the reaction [[6-fluorotestosterone co-treated with Norgestrel] binds to and results in increased activity of AR protein] (PMID 33049310)
- the compound binds to and affects the activity of ESR1 protein (PMID 33049310)
- the compound binds to and affects the activity of ESR2 protein (PMID 33049310)
- the compound binds to and results in increased activity of NR1I2 protein (PMID 33049310)
- the compound binds to and results in increased activity of PPARG protein (PMID 33049310)
- the compound binds to and results in increased activity of THRA protein (PMID 33049310)
- the compound binds to and results in increased activity of THRB protein (PMID 33049310)
- the compound inhibits the reaction [Triiodothyronine binds to THRB protein] (PMID 29409039)

Effects on cell and tissue processes:
- the compound affects ATP biosynthetic process, in HCT116 Cells (PMID 35435491)
- the compound metabolite affects ATP biosynthetic process, in HCT116 Cells (PMID 35435491)
- the compound results in increased mRNA methylation, in Macrophages, Peritoneal, Cells, Cultured (PMID 38157273)

Compound: 2,4,6-triiodophenol (MeSH C066859)
